Pathway: AMP biosynthesis via de novo pathway
Organism: Thermococcus gammatolerans (strain DSM 15229 / JCM 11827 / EJ3)

Class: Purine metabolism

Sub-pathway: AMP from IMP
Step 1 of 2: Adenylosuccinate synthetase, gene purA (TGAM_0952), UniProt C5A5E2, EC 6.3.4.4
  IMP + L-aspartate + GTP = N(6)-(1,2-dicarboxyethyl)-AMP + GDP + phosphate + 2 H(+) [RHEA:15753]
  Cofactors: Mg(2+)
  Location: Cytoplasm
  Function: Plays an important role in the de novo pathway of purine nucleotide biosynthesis. Catalyzes the first committed step in the biosynthesis of AMP from IMP.
  Evidence for the pathway: by sequence model
